Organism: Homo sapiens
Category: Metabolic

Compounds and other labels in the diagram
Amino acids; Protein

Pathway: Apiospora montagnei Drug Metabolism (SMP0128684)